SynGO synapse annotation of Marcks
GO-CAM causal activity model. Organism: Rattus norvegicus.
Rationale: Preembedding immuno-EM reveals the presence of immunoreactivityfor MARCKS in some axons and axon terminals in the cingulate cortex. MARCKS is myristoylated and interacts additionally via a cluster of basic residues through electrostatic interactions with the plasma membrane (myristoyl-electrostatic switch). Therefore the term "anchored component of the presynaptic PM" was chosen. Phosphorylation of MARCKS induces translocation of the protein to the cytosol (Reference 1). MARCKS is detected both, in membrane and soluble fractions (Reference 2). An affinity purified antibody against rat MARCKS was generated in the study and the specificity of the antibody was confirmed by Western Blot (Fig. 1). No KO-control. 21/8/2017 Pim - myristoylation used to infer 'anchored component of presynaptic membrane (GO:0099026)'. Experimental description: Male Sprague-Dawley rats (150 gm) were anesthetized with ...
Gene products: Marcks

Annotated activities:
1. activity of Marcks [electron microscopy, pharmacological assay: PMID 2332803]
   occurs in: presynaptic membrane (part of cerebral cortex) [PMID 2332803]